Cyclic 2,3-diphosphoglycerate biosynthesis in Methanococcus maripaludis (strain C7 / ATCC BAA-1331)

Class: Thermoadapter biosynthesis

Sub-pathway: cyclic 2,3-diphosphoglycerate from 2-phospho-D-glycerate
Step 1 of 2: 2-phosphoglycerate kinase, gene pgk2 (MmarC7_0676), UniProt A6VH17, EC 2.7.2.16
  (2R)-2-phosphoglycerate + ATP = (2R)-2,3-bisphosphoglycerate + ADP + H(+) [RHEA:42408]
  Cofactors: a divalent metal cation
  Function: Catalyzes the phosphorylation of 2-phosphoglycerate to 2,3-diphosphoglycerate. Involved in the biosynthesis of cyclic 2,3-bisphosphoglycerate, a thermoprotectant.
  Evidence for the pathway: by sequence model
